C3b-C5a:*-O5a:C1b+N3a-C1b+N1a; N3a-N1a:*-*:C3b-C5a
KEGG reaction class RC00483 (atom-type changes at the reaction centre, the different atoms and the matched atoms)

## Substrate-product pairs
  L-Asparagine / 3-Cyano-L-alanine
  2-Phenylacetamide / Phenylacetonitrile
  (Indol-3-yl)acetamide / 3-Indoleacetonitrile

## Reactions
  L-Asparagine <=> 3-Cyano-L-alanine + H2O (R01267)
  (Indol-3-yl)acetamide <=> 3-Indoleacetonitrile + H2O (R04020)
  Phenylacetonitrile + H2O <=> 2-Phenylacetamide (R07854)

## Pathways
  Tryptophan metabolism (rn00380)
  Cyanoamino acid metabolism (rn00460)
  Styrene degradation (rn00643)
  Metabolic pathways (rn01100)
  Biosynthesis of secondary metabolites (rn01110)
  Microbial metabolism in diverse environments (rn01120)

## Orthologs
  nitrile hydratase subunit alpha [EC:4.2.1.84] (K01721)
  beta-cyano-L-alanine hydratase/nitrilase [EC:3.5.5.4 4.2.1.65] (K13035)
  nitrile hydratase subunit beta [EC:4.2.1.84] (K20807)
